Temporal lobes
Organism: Homo sapiens
Source: UniProt tissue, tissue

Members (10):
1. CADPS, CADPS2, CWF19L1, DIP2B, GPR61, PATE2, SHC3, SULT4A1, SYT17, TIAM2